Organism: Bacteroides thetaiotaomicron VPI-5482
EC: 1.1.1.290
Specific function: Catalyzes the oxidation of erythronate-4-phosphate to 3-hydroxy-2-oxo-4-phosphonooxybutanoate.
Domains: 2-Hacid_dh (PF00389), 2-Hacid_dh_C (PF02826)

Associated metabolites
D-Erythrose

Pathways
Biosynthesis of cofactors (map01240); pyridoxine 5'-phosphate biosynthesis; Vitamin B6 metabolism (map00750)

Gene Ontology
Biological process: L-serine biosynthetic process; pyridoxine biosynthetic process
Cellular component: cytoplasm
Molecular function: NAD binding; phosphoglycerate dehydrogenase activity; 4-phosphoerythronate dehydrogenase activity

References
PMID 12663928

Protein: Erythronate-4-phosphate dehydrogenase (gene PDXB, UniProt Q8A2E4, HMDBP12839)